Aminobenzoate degradation in an organism that the file does not name
Subsystem of Published model mus_musculus, a genome-scale metabolic model of an organism that the file does not name. It holds 12 reactions.
The model file names no subsystems; reactions are grouped by the subsystem or pathway that their identifiers have in BiGG, VMH, KEGG or MetaCyc, so a group may be only a fragment of its pathway.

1. Benzoyl phosphate phosphohydrolase (R01421)
   H2O + Benzoyl phosphate -> Benzoate  (cytosol)

2. 4-Nitrophenyl phosphate phosphohydrolase (R03024)
   H2O + 4-Nitrophenyl phosphate -> 4-Nitrophenol  (cytosol)

3. Parathion:oxygen oxidoreductase (RH-hydroxylating or -epoxidizing) (R05259)
   H2O + Parathion -> Paraoxon  (cytosol)

4. rxn03837 (R05548)
   H2O + Paraoxon -> 4-Nitrophenol + Diethylphosphoric acid  (cytosol)

5. rxn03590 (R05278)
   Oxygen + 4-Sulfocatechol -> 3-Sulfomuconate  (cytosol)

6. rxn03720 (R05420)
   HO- + 4-Sulfolactone -> 2-Maleylacetate + HSO3-  (cytosol)

7. rxn03721 (R05421)
   H2O + Parathion -> 4-Nitrophenol + Diethylthiophosphoric acid  (cytosol)

8. Phenylphosphate synthase (R05625)
   Phenol + Alkylphosphonate -> Alkane + Phenolic phosphate  (cytosol)

9. rxn04668 (R06853)
   Benzene-1,2,4-triol -> 2-Hydroxy-1,4-benzoquinone  (cytosol)

10. rxn04669 (R06854)
   2-Hydroxy-1,4-benzoquinone -> H2O + p-Benzoquinone  (cytosol)

11. rxn07624 (R07833)
   3-Hydroxy-5-oxohexanoyl-CoA -> Acetyl-CoA + (S)-3-Hydroxybutanoyl-CoA  (cytosol)

12. rxn07624 (R07833_mt)
   CoA_mt + 3-Hydroxy-5-oxohexanoyl-CoA_mt -> Acetyl-CoA_mt + (S)-3-Hydroxybutanoyl-CoA_mt  (mitochondria)